Automatic matches of the figure's words to Homo sapiens gene names (unchecked): EGFR, HNRNPK, YAP1, SETDB1, MYC, SLC7A11, HMGB1, ATF4, STAT3, CD36, CTNNB1

Caption: Core SLC transporters in cancer metabolism and progression. (A-D) Schematic overview of key SLC-mediated pathways. Arrows denote promotion, transport, or activation; blunt ends denote inhibition. (A) Glucose transporters. SGLT2 and GLUT1 facilitate glucose uptake. SGLT2 stabilizes PD-L1 and activates Hippo signaling via hnRNPK-YAP1. GLUT1 expression is regulated by YAP1 (promotion) and c-Jun/p53 (repression). Clinically used SGLT2 inhibitors are shown. (B) Lactate transporter MCT1. MCT1 imports lactate, supporting ATP production and AMPK inactivation, thereby inhibiting ferroptosis. Its expression is driven by MYC and SETDB1. The inhibitor AZD3965 is indicated. (C) Cystine/glutamate antiporter xCT. xCT imports cystine for glutathione synthesis, suppressing ferroptosis. Its transcription is regulated by ATF4 and HMGA1. Sulfasalazine is a known inhibitor. (D) Fatty acid transporter CD36. CD36-mediated fatty acid uptake engages in a feedback loop with STAT3, promotes metastasis via the PI3K-AKT-β-catenin axis, and contributes to lipid peroxidation-associated ferroptosis
Paper: Solute Carrier transporters in tumor metabolism and immune modulation: implications for therapy. Jialin Zhou, et al. J Transl Med. 2026;24(NA). PMC13101115, F1
Pathway figure: Core SLC transporters in cancer metabolism and progression
